Ligand: Cdh15
Organism: Mus musculus
Protein name: Cadherin-15

Receptors in cell-cell communication lists:
Cdh15 (Cadherin-15): listed by Baccin 2020, CellChatDB v2, NicheNet v1; CDH signalling; cell-cell contact; KEGG: mmu04514; membrane ligand; curators' verdict: correct
Boc (Brother of CDO): listed by NicheNet v1; predicted
Cdh7 (Cadherin-7): listed by NicheNet v1; predicted
Cdh9 (Cadherin-9): listed by NicheNet v1; predicted
Cdon (Cell adhesion molecule-related/down-regulated by oncogenes): listed by NicheNet v1; predicted
Neo1 (Neogenin): listed by NicheNet v1; predicted